EC 4.1.1.71: 2-oxoglutarate decarboxylase (BRENDA)
Reaction: 2-oxoglutarate = succinate semialdehyde + CO2
Class: Lyases > Carbon-carbon lyases > Carboxy-lyases
Synonyms: ALKBH4, alpha-ketoglutarate decarboxylase, alpha-ketoglutaric decarboxylase, decarboxylase, oxoglutarate, E1o, Fe(II)/2OG-dependent decarboxylase, KDC, Kgd, oxoglutarate decarboxylase, pre-2-oxoglutarate decarboxylase, Rv1248c
MetaCyc pathways: TCA cycle IV (2-oxoglutarate decarboxylase)

Protein:
- Rattus norvegicus, Euglena gracilis, Euglena gracilis SM-ZK, Mycobacterium tuberculosis, Homo sapiens, Mycobacterium tuberculosis H37Rv, Trypanosoma brucei, Synechococcus sp. PCC 7002 [Faff-Michalak 1993, Shigeoka 1991, Shigeoka 1992, Shigeoka 1993, Tian 2005, Bjornstad 2011, Wagner 2011, Sykes 2015, Lei 2018]
- B 211; Oenococcus oeni, Oenococcus oeni B 211 [Kapol 1990]
- lacking a 2-oxoglutarate dehydrogenase complex (EC 1.2.4.2 + EC 2.3.1.61 + EC 1.8.1.4); Euglena gracilis [Shigeoka 1986]
- kgd (A0R2B1); Mycolicibacterium smegmatis, Mycolicibacterium smegmatis mc(2)155 / ATCC 700084 [Wagner 2011]
- lgt (A0R3B1); Mycolicibacterium smegmatis [Wagner 2014]

Natural substrates and products:
- enzyme and GabD1 or GabD2 form an alternative pathway from 2-oxoglutarate to succinate; Mycobacterium tuberculosis [Tian 2005]
- enzyme has physiological function in the assimilation of L-glutamate; Euglena gracilis, Euglena gracilis SM-ZK [Shigeoka 1992]
- the 2-oxoglutarate dehydrogenase complex: 2-oxoglutarate decarboxylase and lipoamide dehydrogenase is a rate-limiting mitochondrial enzyme of the tricarboxylic acid cycle; Rattus norvegicus [Faff-Michalak 1993]
- the enzyme has a physiologically important role coupling with succinate-semialdehyde dehydrogenase in the tricarboxylic acid cycle; Euglena gracilis [Shigeoka 1986]
- 2-oxoglutarate -> succinate semialdehyde + CO2; Mycolicibacterium smegmatis, Mycobacterium tuberculosis, Mycolicibacterium smegmatis mc(2)155 / ATCC 700084, Mycobacterium tuberculosis H37Rv, Synechococcus sp. PCC 7002 [Wagner 2014, Wagner 2011, Lei 2018]

Substrates and products:
- no substrate: pyruvate; Mycobacterium tuberculosis [Tian 2005]
- no substrates: pyruvic acid, benzoylformic acid, 2-oxopentanoic acid, 4-methyl-2-oxopentanoic acid and 3-methyl-2-oxobutanoic acid. Enzyme additionally displays low acetolactate synthase activity; Synechococcus sp. PCC 7002 [Lei 2018]
- the enzyme has pretty low activity of acetolactate synthase. The enzyme does not catalyze the decarboxylation of any of pyruvic acid, benzoylformic acid, 2-oxopentanoic acid, 4-methyl-2-oxopentanoic acid and 3-methyl-2-oxobutanoic acid to form corresponding aldehyde; Synechococcus sp. PCC 7002 [Lei 2018]
- 2-oxoglutarate -> succinate semialdehyde + CO2; Oenococcus oeni, Oenococcus oeni B 211, Euglena gracilis, Euglena gracilis SM-ZK, Mycobacterium tuberculosis, Homo sapiens [Kapol 1990, Shigeoka 1992, Shigeoka 1993, Tian 2005, Bjornstad 2011]
- 2-oxoglutarate -> succinate semialdehyde + CO2 (highly specific); Euglena gracilis [Shigeoka 1986, Shigeoka 1991]
- oxaloacetate -> ? (28% of the activity with 2-oxoglutarate); Oenococcus oeni, Oenococcus oeni B 211 [Kapol 1990]

Cofactors:
- no cofactor: coenzyme A, NAD+, NADP+; Mycobacterium tuberculosis [Tian 2005]
- ATP (slight stimulation); Euglena gracilis [Shigeoka 1991]
- NADP+ (stimulates); Euglena gracilis [Shigeoka 1986, Shigeoka 1991]
- NADPH (stimulates); Euglena gracilis [Shigeoka 1991]
- thiamine diphosphate; Mycolicibacterium smegmatis [Wagner 2014]
- thiamine diphosphate (0.03 mM); Oenococcus oeni [Kapol 1990]
- thiamine diphosphate (Km value 0.031 mM); Synechococcus sp. PCC 7002 [Lei 2018]
- thiamine diphosphate (Km-value 0.019 mM); Mycobacterium tuberculosis [Tian 2005]
- thiamine diphosphate (Km: 0.056 mM); Euglena gracilis [Shigeoka 1986, Shigeoka 1991]
- thiamine diphosphate (required); Euglena gracilis, Oenococcus oeni [Shigeoka 1986, Shigeoka 1991, Kapol 1990]
- thiamine diphosphate (required for activity); Synechococcus sp. PCC 7002 [Lei 2018]

Metals and ions:
- Ca2+ (2 mM, 1.8fold increase in activity); Synechococcus sp. PCC 7002 [Lei 2018]
- Ca2+ (about 1.8fold increase of activity at 2 mM); Synechococcus sp. PCC 7002 [Lei 2018]
- Ca2+ (can partially replace Mg2+ in activation); Euglena gracilis [Shigeoka 1986]
- Ca2+ (no effect); Euglena gracilis [Shigeoka 1991]
- Co2+ (can partially replace Mg2+ in activation); Euglena gracilis [Shigeoka 1986]
- Co2+ (no effect); Euglena gracilis [Shigeoka 1991]
- Fe2+ (dependent on); Homo sapiens [Bjornstad 2011]
- Mg2+ (2 mM, 2.3fold increase in activity. Km value 0.059 mM); Synechococcus sp. PCC 7002 [Lei 2018]
- Mg2+ (best stimulant, about 2.3fold increase of activity at 2 mM (used in assay conditions)); Synechococcus sp. PCC 7002 [Lei 2018]
- Mg2+ (strictly required, Km-value 0.196 mM); Mycobacterium tuberculosis [Tian 2005]
- MgCl2 (Km: 0.093 mM); Euglena gracilis [Shigeoka 1991]
- MgCl2 (required); Euglena gracilis [Shigeoka 1986]
- MgCl2 (stimulates); Euglena gracilis [Shigeoka 1991]
- Mn2+ (2 mM, 2.2fold increase in activity); Synechococcus sp. PCC 7002 [Lei 2018]
- Mn2+ (about 2.2fold increase of activity at 2 mM); Synechococcus sp. PCC 7002 [Lei 2018]
- Mn2+ (stimulates); Euglena gracilis [Shigeoka 1991]

Activators (+):
- 2-mercaptoethanol (stimulates); Euglena gracilis, Oenococcus oeni [Shigeoka 1986, Shigeoka 1991, Kapol 1990]
- 2-oxoglutarate; Euglena gracilis [Shigeoka 1992]
- citrate; Euglena gracilis [Shigeoka 1992]
- DL-malate; Euglena gracilis [Shigeoka 1992]
- DTT (stimulates); Euglena gracilis, Oenococcus oeni [Shigeoka 1986, Shigeoka 1991, Kapol 1990]
- fumarate; Euglena gracilis [Shigeoka 1992]
- L-alanine; Euglena gracilis [Shigeoka 1992]
- L-aspartate; Euglena gracilis [Shigeoka 1992]
- L-glutamate (activation is abolished by the simultaneous addition of cycloheximide); Euglena gracilis [Shigeoka 1992]
- L-lactate; Euglena gracilis [Shigeoka 1992]
- propionate; Euglena gracilis [Shigeoka 1992]
- pyruvate; Euglena gracilis [Shigeoka 1992]
- succinate; Euglena gracilis [Shigeoka 1992]
- thiamine (the activation of enzyme by thiamine is caused by two mechanism, the increase in the apoenzyme of enzyme by thiamine added exogenously is attributable to the conversion from the premature form to the mature form of enzyme during import into the mitochondria from cytosol, 1,10-phenanthroline, 2,4-dinitrophenol, carbonyl cyanide m-chlorophenylhydrazone inhibit activation); Euglena gracilis [Shigeoka 1993]

Inhibitors (-):
- not: NaN3; Euglena gracilis [Shigeoka 1991]
- 1,10-phenanthroline; Oenococcus oeni, Euglena gracilis [Kapol 1990, Shigeoka 1992]
- 2,4-dinitrophenol; Euglena gracilis [Shigeoka 1992]
- 2-oxoglutarate (above 2 mM substrate inhibition); Euglena gracilis [Shigeoka 1986]
- Co2+; Oenococcus oeni [Kapol 1990]
- Co2+ (2 mM, 70% residual activity; about 60% residual activity at 2 mM Co2+); Synechococcus sp. PCC 7002 [Lei 2018]
- Cu2+; Euglena gracilis, Oenococcus oeni [Shigeoka 1986, Shigeoka 1991, Kapol 1990]
- Cu2+ (2 mM, 70% residual activity; about 50% residual activity at 2 mM Co2+); Synechococcus sp. PCC 7002 [Lei 2018]
- EDTA; Oenococcus oeni [Kapol 1990]
- Fe2+; Oenococcus oeni [Kapol 1990]
- Hg2+; Euglena gracilis, Oenococcus oeni [Shigeoka 1986, Shigeoka 1991, Kapol 1990]
- isocitrate; Euglena gracilis [Shigeoka 1992]
- m-chlorophenylhydrazone; Euglena gracilis [Shigeoka 1992]
- NEM; Euglena gracilis [Shigeoka 1986, Shigeoka 1991]
- NH4Cl (preferential sensitivity of enzyme to NH4Cl in vitro in nonsynaptic mitochondria and hyperammonemic conditions in vivo in synaptic mitochondria); Rattus norvegicus [Faff-Michalak 1993]
- Ni2+; Euglena gracilis [Shigeoka 1986, Shigeoka 1991]
- PCMB; Euglena gracilis [Shigeoka 1986, Shigeoka 1991]
- Succinic semialdehyde; Euglena gracilis [Shigeoka 1991]
- Zn2+; Euglena gracilis, Oenococcus oeni [Shigeoka 1991, Kapol 1990]
- Zn2+ (2 mM, no residual activity; the activity of the enzyme vanishes at 2 mM Zn2+); Synechococcus sp. PCC 7002 [Lei 2018]

KM:
- comparison of the effect of NH4Cl in vitro, hepatic encephalopathy, and hyperammonemia on KM in synaptic and nonsynaptic brain mitochondria; Rattus norvegicus [Faff-Michalak 1993]
- 0.19 mM for 2-oxoglutarate (at pH 7.0 and 25°C); Synechococcus sp. PCC 7002 [Lei 2018]
- 0.19 mM for 2-oxoglutarate (pH 7.0, 25°C); Synechococcus sp. PCC 7002 [Lei 2018]
- 0.33 mM for 2-oxoglutarate (pH 7.0); Euglena gracilis [Shigeoka 1991]
- 0.33 mM for 2-oxoglutarate (pH 7.0, 30°C); Euglena gracilis [Shigeoka 1986]
- 0.48 mM for 2-oxoglutarate (22°C, pH 7.0); Mycobacterium tuberculosis [Tian 2005]
- 1 mM for 2-oxoglutarate (pH 5.3, 30°C); Oenococcus oeni [Kapol 1990]

kcat:
- 1.2 s-1 for 2-oxoglutarate (at pH 7.0 and 25°C); Synechococcus sp. PCC 7002 [Lei 2018]
- 1.2 s-1 for 2-oxoglutarate (pH 7.0, 25°C); Synechococcus sp. PCC 7002 [Lei 2018]

kcat/KM:
- 6.3 mM-1 s-1 for 2-oxoglutarate (at pH 7.0 and 25°C); Synechococcus sp. PCC 7002 [Lei 2018]
- 6.3 mM-1 s-1 for 2-oxoglutarate (pH 7.0, 25°C); Synechococcus sp. PCC 7002 [Lei 2018]

Function:
- physiological function (Despite the lack of a functional Krebs cycle, x02alpha-KDE1 is expressed in bloodstream form of Trypanosoma brucei. RNAi treatment of alpha-KDE1 mRNA results in rapid growth arrest and killing. Cell death is preceded by progressive swelling of the flagellar pocket as a consequence of recruitment of both flagellar and plasma membranes into the pocket); Trypanosoma brucei [Sykes 2015]

Localisation:
- not: cytosol, microsomes; Euglena gracilis [Shigeoka 1986]
- glycosome (N-terminal 18 amino acids of alpha-KDE1 contain overlapping mitochondrion- and peroxisome-targeting sequences and are sufficient to direct localization to the glycosome); Trypanosoma brucei [Sykes 2015]
- mitochondrion (exclusively); Euglena gracilis [Shigeoka 1986]
- mitochondrion (synaptic and nonsynaptic); Rattus norvegicus [Faff-Michalak 1993]

Source tissue:
- brain; Rattus norvegicus [Faff-Michalak 1993]

Variants:
- C15A/C17A (the mutant displays a decarboxylation activity similar to that of the wild type enzyme); Homo sapiens [Bjornstad 2011]
- H169A/D171A (the mutant is devoid of the ability to perform 2-oxoglutarate turnover); Homo sapiens [Bjornstad 2011]

Subunits:
- homodimer (x-ray crystallography); Mycobacterium tuberculosis, Mycolicibacterium smegmatis [Wagner 2011]
- homotetramer (4 * 60000, SDS-PAGE); Synechococcus sp. PCC 7002 [Lei 2018]
- monomer (1 * 65000, SDS-PAGE); Oenococcus oeni [Kapol 1990]
- tetramer (4 * 60000, SDS-PAGE, * 61667, calcuated from sequence, recombinant protein with His-tag); Synechococcus sp. PCC 7002 [Lei 2018]
- tetramer (4 * 62000, SDS-PAGE); Euglena gracilis [Shigeoka 1991]

Molecular weight:
- 247000 Da (gel filtration); Synechococcus sp. PCC 7002 [Lei 2018]
- 250000 Da (gel filtration); Euglena gracilis [Shigeoka 1991]
- 62000 Da (4 * 62000, SDS-PAGE); Euglena gracilis [Shigeoka 1991]
- 65000 Da (1 * 65000, SDS-PAGE); Oenococcus oeni [Kapol 1990]
- 70000 Da (PAGE); Oenococcus oeni [Kapol 1990]

pH optimum:
- 5.3; Oenococcus oeni [Kapol 1990]
- 6.5-7; Synechococcus sp. PCC 7002 [Lei 2018]
- 7; Euglena gracilis [Shigeoka 1986, Shigeoka 1991]

pH range:
- 4-6.5 (active in the range); Oenococcus oeni [Kapol 1990]
- 6 (34% residual activity); Synechococcus sp. PCC 7002 [Lei 2018]
- 6-9 (pH 6.0: 65% of activity maximum, pH 9.0: 55% of activity maximum); Euglena gracilis [Shigeoka 1991]
- 6.5-7 (the optimal pH for the enzyme is at the range of 6.5-7.0. The activity of the enzyme is 34% and 17% at pH 6.0 and 8.0, respectively); Synechococcus sp. PCC 7002 [Lei 2018]
- 8 (17% residual activity); Synechococcus sp. PCC 7002 [Lei 2018]

Temperature optimum:
- 40 °C; Euglena gracilis [Shigeoka 1986]
- 42.5 °C; Euglena gracilis [Shigeoka 1991]
- 50 °C; Synechococcus sp. PCC 7002 [Lei 2018]

Temperature range:
- 35-40 °C (35-40°C: activity maximum, maximum activity is maintained up to 60°C); Euglena gracilis [Shigeoka 1986]
- 40 °C (less than 50% of maximum activity below); Synechococcus sp. PCC 7002 [Lei 2018]
- 40-55 °C (the enzyme activity drops by 50% at temperature lower than 40°C, is 70% at 55°C and almost lost at 60°C); Synechococcus sp. PCC 7002 [Lei 2018]

pI:
- 4.2 (isoelectric focusing); Oenococcus oeni [Kapol 1990]

pH stability:
- 6.2-8.5 (62°C, 10 min, stable); Euglena gracilis [Shigeoka 1991]

Thermal stability:
- 57.5 °C (10 min, stable up to); Euglena gracilis [Shigeoka 1991]
- 60 °C (pH 5.3, 30 min, 10% loss of activity); Oenococcus oeni [Kapol 1990]
- 62 °C (pH 6.2-8.5, 10 min, stable); Euglena gracilis [Shigeoka 1991]
- 67 °C (10 min, complete loss of activity); Euglena gracilis [Shigeoka 1991]
- 70 °C (complete loss of activity at 70°C); Euglena gracilis [Shigeoka 1986]
- 70 °C (pH 5.3, 5 min, 90% loss of activity); Oenococcus oeni [Kapol 1990]

Stability:
- the isolated proteins (ALKBH4 and mutants), even when kept in iced-cooled solutions (4°C), aggregate and then precipitate at concentrations higher than 0.5 mM. The process is accelerated greatly when an excess (e.g. 5fold) of dithionite is added to the solution when anaerobic Fe(II)-reconstitution procedures are carried out; Homo sapiens [Bjornstad 2011]

Storage:
- 4°C or -20°C, 24 h, 95% or 25% loss of activity, respectively; Oenococcus oeni [Kapol 1990]

Crystal structure:
- hanging drop vapor diffusion method, using 39-46.5% (w/v) 2-methyl-2,4-pentanediol, 100 mM HEPES (pH 7.0), 200 mM NaCl; Mycobacterium tuberculosis, Mycolicibacterium smegmatis [Wagner 2011]
- hanging drop vapor diffusion method, using 52-59% (w/v) 2-methyl-2,4-pentanediol and 22-25 mM sodium acetate; Mycolicibacterium smegmatis [Wagner 2014]

Cloning:
- expressed in Escherichia coli; Mycolicibacterium smegmatis [Wagner 2014]
- expressed in Escherichia coli BL21(DE3) cells; Synechococcus sp. PCC 7002 [Lei 2018]
- expressed in Escherichia coli BL21(DE3)pLysS cells; Mycobacterium tuberculosis, Mycolicibacterium smegmatis [Wagner 2011]
- expressed in Escherichia coli BL21-CodonPlus(DE3)-RIPL cells; Homo sapiens [Bjornstad 2011]
- expression in Escherichia coli; Synechococcus sp. PCC 7002 [Lei 2018]
- expression in Trypanosoma brucei; Trypanosoma brucei [Sykes 2015]

Purification:
- glutathione-Sepharose column chromatography, gel filtration; Homo sapiens [Bjornstad 2011]
- HisTrap column chromatography and Ni-NTA agarose column chromatography; Mycobacterium tuberculosis, Mycolicibacterium smegmatis [Wagner 2011]
- Ni-NTA resin column chromatography, and Superdex 200 gel filtration; Synechococcus sp. PCC 7002 [Lei 2018]

Names used:
- ALKBH4; Homo sapiens [Bjornstad 2011]
- alpha-ketoglutarate decarboxylase; Mycolicibacterium smegmatis, Mycobacterium tuberculosis, Synechococcus sp. PCC 7002 [Wagner 2014, Wagner 2011, Lei 2018]
- alpha-KGD; Synechococcus sp. PCC 7002 [Lei 2018]
- E1o; Mycolicibacterium smegmatis [Wagner 2014]
- Fe(II)/2OG-dependent decarboxylase; Homo sapiens [Bjornstad 2011]
- Kgd; Mycobacterium tuberculosis, Mycolicibacterium smegmatis [Tian 2005, Wagner 2014, Wagner 2011]
- Rv1248c; Mycobacterium tuberculosis [Tian 2005]

References:
[Faff-Michalak 1993] Faff-Michalak, L.; Albrecht, J. The two catalytic components of the 2-oxoglutarate dehydrogenase complex in rat cerebral synaptic and nonsynaptic mitochondria: Comparison of the response to in vitro treatment with ammonia, hyperammonemia, and hepatic encephalopathy (1993), Neurochem. Res., 18, 119-123.
[Shigeoka 1986] Shigeoka, S.; Onishi, T.; Maeda, K.; Nakano, Y.; Kitaoka, S. Occurence of thiamin pyrophopshate-dependent 2-oxoglutarate decarboxylase in mitochondria of Euglena gracilis (1986), FEBS Lett., 195, 43-47.
[Shigeoka 1991] Shigeoka, S.; Nakano, Y. Characterization and molecular properties of 2-oxoglutarate decarboxylase from Euglena gracilis (1991), Arch. Biochem. Biophys., 288, 22-28.
[Kapol 1990] Kapol, R.; Radler, F. Purification and characterization of 2-oxoglutarate decarboxylase of Leuconostoc mesenteroides (1990), J. Gen. Microbiol., 136, 1497-1499.
[Shigeoka 1992] Shigeoka, S.; Hanaoka, T.; Kishi, N.; Nakano, Y. Effect of L-glutamate on 2-oxoglutarate decarboxylase in Euglena gracilis (1992), Biochem. J., 282, 319-323.
[Shigeoka 1993] Shigeoka, S.; Nakano, Y. The effect of thiamin on the activation of thiamin pyrophosphate-dependent 2-oxoglutarate decarboxylase in Euglena gracilis (1993), Biochem. J., 292, 463-467.
[Tian 2005] Tian, J.; Bryk, R.; Itoh, M.; Suematsu, M.; Nathan, C. Variant tricarboxylic acid cycle in Mycobacterium tuberculosis: identification of alpha-ketoglutarate decarboxylase (2005), Proc. Natl. Acad. Sci. USA, 102, 10670-10675.
[Bjornstad 2011] Bjornstad, L.G.; Zoppellaro, G.; Tomter, A.B.; Falnes, P.O.; Andersson, K.K. Spectroscopic and magnetic studies of wild-type and mutant forms of the Fe(II)- and 2-oxoglutarate-dependent decarboxylase ALKBH4 (2011), Biochem. J., 434, 391-398.
[Wagner 2014] Wagner, T.; Barilone, N.; Alzari, P.M.; Bellinzoni, M. A dual conformation of the post-decarboxylation intermediate is associated with distinct enzyme states in mycobacterial KGD (alpha-ketoglutarate decarboxylase) (2014), Biochem. J., 457, 425-434.
[Wagner 2011] Wagner, T.; Bellinzoni, M.; Wehenkel, A.; OHare, H.M.; Alzari, P.M. Functional plasticity and allosteric regulation of alpha-ketoglutarate decarboxylase in central mycobacterial metabolism (2011), Chem. Biol., 18, 1011-1020.
[Sykes 2015] Sykes, S.; Szempruch, A.; Hajduk, S. The Krebs cycle enzyme alpha-ketoglutarate decarboxylase is an essential glycosomal protein in bloodstream African trypanosomes (2015), Eukaryot. Cell, 14, 206-215 .
[Lei 2018] Lei, G.; Wang, X.; Lai, C.; Li, Z.M.; Zhang, W.; Xie, C.; Wang, F.; Wu, X.; Li, Z. Expression and biochemical characterization of alpha-ketoglutarate decarboxylase from cyanobacterium Synechococcus sp. PCC7002 (2018), Int. J. Biol. Macromol., 114, 188-193 .